# GRIA1
Organism: Homo sapiens
Protein name: Glutamate receptor 1

Ligands in cell-cell communication lists:
1. L-Glutamic acid: listed by MEBOCOST, MetaLinksDB; metabolite receptor; metabolite activation; score 966; PMID 7957959, 20579352
2. AREG (Amphiregulin): listed by NicheNet v1; predicted
3. Amphetamine: listed by MetaLinksDB; metabolite inhibition; score 906
4. CNIH2 (Protein cornichon homolog 2): listed by ConnectomeDB2025; inferred from the human pair; PMID 23522044
5. Cocaine: listed by MetaLinksDB; metabolite inhibition; score 943
6. Desflurane: listed by MetaLinksDB; metabolite inhibition; score 822
7. Dopamine: listed by MetaLinksDB; metabolite activation; score 922
8. Enflurane: listed by MetaLinksDB; metabolite inhibition; score 800
9. GLS+SLC17A6: listed by OmniPath ligrecextra; PMID 24155668, 14612154
10. GLS+SLC17A7: listed by OmniPath ligrecextra; PMID 24155668, 14612154
11. GLS+SLC17A8: listed by OmniPath ligrecextra; PMID 24155668, 14612154
12. GLS+SLC1A1: listed by OmniPath ligrecextra; PMID 24155668, 14612154
13. GLS+SLC1A2: listed by OmniPath ligrecextra; PMID 24155668, 14612154
14. GLS+SLC1A3: listed by OmniPath ligrecextra; PMID 24155668, 14612154
15. GLS+SLC1A6: listed by OmniPath ligrecextra; PMID 24155668, 14612154
16. GLS+SLC1A7: listed by OmniPath ligrecextra; PMID 24155668, 14612154
17. GLS2+SLC17A6: listed by OmniPath ligrecextra; PMID 24155668, 14612154
18. GLS2+SLC17A7: listed by OmniPath ligrecextra; PMID 24155668, 14612154
19. GLS2+SLC17A8: listed by OmniPath ligrecextra; PMID 24155668, 14612154
20. GLS2+SLC1A1: listed by OmniPath ligrecextra; PMID 24155668, 14612154
21. GLS2+SLC1A2: listed by OmniPath ligrecextra; PMID 24155668, 14612154
22. GLS2+SLC1A3: listed by OmniPath ligrecextra; PMID 24155668, 14612154
23. GLS2+SLC1A6: listed by OmniPath ligrecextra; PMID 24155668, 14612154
24. GLS2+SLC1A7: listed by OmniPath ligrecextra; PMID 24155668, 14612154
25. Glu (made or released through GLS+SLC17A6+SLC17A7+SLC17A8): listed by NeuronChatDB; Neurotransmitter
26. Glutamate (made or released through SLC17A6+GLS): listed by CellPhoneDB v5; Signaling by Glutamate; ligand-receptor
27. Glutamate (made or released through SLC17A6+GLS2): listed by CellPhoneDB v5; Signaling by Glutamate; ligand-receptor
28. Glutamate (made or released through SLC17A7+GLS): listed by CellPhoneDB v5; Signaling by Glutamate; ligand-receptor
29. Glutamate (made or released through SLC17A7+GLS2): listed by CellPhoneDB v5; Signaling by Glutamate; ligand-receptor
30. Glutamate (made or released through SLC17A8+GLS): listed by CellPhoneDB v5; Signaling by Glutamate; ligand-receptor
31. Glutamate (made or released through SLC17A8+GLS2): listed by CellPhoneDB v5; Signaling by Glutamate; ligand-receptor
32. Glutamate (made or released through SLC1A1+GLS): listed by CellPhoneDB v5; Signaling by Glutamate; ligand-receptor
33. Glutamate (made or released through SLC1A1+GLS2): listed by CellPhoneDB v5; Signaling by Glutamate; ligand-receptor
34. Glutamate (made or released through SLC1A2+GLS): listed by CellPhoneDB v5; Signaling by Glutamate; ligand-receptor
35. Glutamate (made or released through SLC1A2+GLS2): listed by CellPhoneDB v5; Signaling by Glutamate; ligand-receptor
36. Glutamate (made or released through SLC1A3+GLS): listed by CellPhoneDB v5; Signaling by Glutamate; ligand-receptor
37. Glutamate (made or released through SLC1A3+GLS2): listed by CellPhoneDB v5; Signaling by Glutamate; ligand-receptor
38. Glutamate (made or released through SLC1A6+GLS): listed by CellPhoneDB v5; Signaling by Glutamate; ligand-receptor
39. Glutamate (made or released through SLC1A6+GLS2): listed by CellPhoneDB v5; Signaling by Glutamate; ligand-receptor
40. Glutamate (made or released through SLC1A7+GLS): listed by CellPhoneDB v5; Signaling by Glutamate; ligand-receptor
41. Glutamate (made or released through SLC1A7+GLS2): listed by CellPhoneDB v5; Signaling by Glutamate; ligand-receptor
42. Isoflurane: listed by MetaLinksDB; metabolite inhibition; score 964
43. L-Aspartic acid: listed by MetaLinksDB; metabolite activation; score 941
44. PRRT1 (Proline-rich transmembrane protein 1): listed by ConnectomeDB2025; inferred from the human pair; PMID 34408636
45. SLC17A6+GLS: listed by CellChatDB v2; Glutamate signalling; non-protein signaling; PMID 24155668, 14612154
46. SLC17A6+GLS2: listed by CellChatDB v2; Glutamate signalling; non-protein signaling; PMID 24155668, 14612154
47. SLC17A7+GLS: listed by CellChatDB v2; Glutamate signalling; non-protein signaling; PMID 24155668, 14612154
48. SLC17A7+GLS2: listed by CellChatDB v2; Glutamate signalling; non-protein signaling; PMID 24155668, 14612154
49. SLC17A8+GLS: listed by CellChatDB v2; Glutamate signalling; non-protein signaling; PMID 24155668, 14612154
50. SLC17A8+GLS2: listed by CellChatDB v2; Glutamate signalling; non-protein signaling; PMID 24155668, 14612154
51. SLC1A1+GLS: listed by CellChatDB v2; Glutamate signalling; non-protein signaling; PMID 24155668, 14612154
52. SLC1A1+GLS2: listed by CellChatDB v2; Glutamate signalling; non-protein signaling; PMID 24155668, 14612154
53. SLC1A2+GLS: listed by CellChatDB v2; Glutamate signalling; non-protein signaling; PMID 24155668, 14612154
54. SLC1A2+GLS2: listed by CellChatDB v2; Glutamate signalling; non-protein signaling; PMID 24155668, 14612154
55. SLC1A3+GLS: listed by CellChatDB v2; Glutamate signalling; non-protein signaling; PMID 24155668, 14612154
56. SLC1A3+GLS2: listed by CellChatDB v2; Glutamate signalling; non-protein signaling; PMID 24155668, 14612154
57. SLC1A6+GLS: listed by CellChatDB v2; Glutamate signalling; non-protein signaling; PMID 24155668, 14612154
58. SLC1A6+GLS2: listed by CellChatDB v2; Glutamate signalling; non-protein signaling; PMID 24155668, 14612154
59. SLC1A7+GLS: listed by CellChatDB v2; Glutamate signalling; non-protein signaling; PMID 24155668, 14612154
60. SLC1A7+GLS2: listed by CellChatDB v2; Glutamate signalling; non-protein signaling; PMID 24155668, 14612154
61. Sevoflurane: listed by MetaLinksDB; metabolite inhibition; score 818
62. TGFA (Protransforming growth factor alpha): listed by NicheNet v1; predicted